tris(2-butoxyethyl) phosphate
Gallus gallus, Comparative Toxicogenomics Database, MeSH C013320

Tris(2-butoxyethyl) phosphate results in decreased activity of protein:
- ACHE (PMID 24685621)

Tris(2-butoxyethyl) phosphate results in increased expression of mRNA:
- CYP3A7 (PMID 24998971)

Effects on cell and tissue processes:
- tris(2-butoxyethyl) phosphate results in decreased cell population proliferation, in Embryonic Structures, Hepatocytes, Cells, Cultured (PMID 24273086)
- tris(2-butoxyethyl) phosphate results in increased negative regulation of ATP biosynthetic process, in Chick Embryo, Hepatocytes, Cells, Cultured (PMID 30652482)
